# 7alpha-Hydroxytestololactone
KEGG compound C15351
Also called: 7alpha-Hydroxy-D-homo-17a-oxaandrost-4-ene-3,17-dione

[Properties]
  Formula: C19H26O4
  Exact mass: 318.1831
  Mol weight: 318.41

[Cross-references]
  PubChem: 17396348
  ChEBI: 79853
  NIKKAJI: J2.793.989I
